Pathway figure: Translational Control by Heme-Regulated eIF2A Kinase during Erythropoiesis
Paper: Translational Control by Heme-Regulated eIF2α Kinase during Erythropoiesis. Jane-Jane Chen. Curr Opin Hematol. ;21(3):172-178. PMC4124034, F3
Automatic matches of the figure's words to Homo sapiens gene names (unchecked): RET, EIF2A, ATF4
Automatic matches of the figure's words to Mus musculus gene names (unchecked): Ret, Eif2a, Atf4

Caption: The expression of HRI increases during erythroid differentiation from BFU-E to reticulocytes. HRI is the major eIF2α kinase in the erythroid lineage, and is indispensable to coordinate heme and globin synthesis. Additionally, HRI activate ATF4 signaling pathway to mitigate oxidative stress in nucleated erythroblasts. This HRI-ATF4 pathway is activated during erythropoiesis and is necessary to promote erythroid differentiation. At the earlier stages of erythropoiesis before basophilic erythroblasts, other eIF2α kinases and HRI are both required for the proliferation of the erythroid precursors.
